# CEACAM3 (CEA cell adhesion molecule 3)

Organism: Homo sapiens
Source: PhosphoSitePlus regulatory sites

Modified sites with a known effect (2):
- Y230 phosphorylation: PRTAASIyEELLKHD | function: molecular association, regulation | process: endocytosis, induced | protein binding: PIK3C2A (induced); VAV1 (induced) | note: important for bacterial uptake (N. gonorrhoeae) and killing of internalized pathogens; induces phagocytosis;  Vav1 required for CEACAM3-mediated phagocytosis of bacterial pathogens; specific interaction between SH2 domain of VAV1 and ITAM-like sequence of CEACAM3 | PMID 17339478; 21216968; 35850306
- Y241 phosphorylation: LKHDTNIyCRMDHKA | process: endocytosis, induced | note: induces phagocytosis | PMID 35850306

Protein type: Cell adhesion; Immunoglobulin superfamily; Membrane protein, integral
UniProt: P40198
